Pathway: formaldehyde assimilation via RuMP pathway
Organism: Staphylococcus aureus (strain MW2)

Class: One-carbon metabolism

Sub-pathway: D-fructose 6-phosphate from D-ribulose 5-phosphate and formaldehyde
Step 1 of 2: 3-hexulose-6-phosphate synthase, gene MW0525, UniProt Q8NXX1, EC 4.1.2.43
  D-ribulose 5-phosphate + formaldehyde = D-arabino-hex-3-ulose 6-phosphate [RHEA:25201]
  Function: Catalyzes the condensation of ribulose 5-phosphate with formaldehyde to form 3-hexulose 6-phosphate.
